Relations of Homo sapiens LINC00645 in Comparative Toxicogenomics Database, through Pathway Commons
Pathway Commons computed the links between genes from records about chemicals. Many just mean that two genes share a chemical or a treatment in the cited papers.

LINC00645 has its expression controlled by NOG [PMID 27188386].
LINC00645 is affected by dorsomorphin [PMID 27188386]; thimerosal [PMID 27188386]; trichostatin A [PMID 26705709]; valproic acid [PMID 26272509, 27188386]; vorinostat [PMID 27188386].